Heme O biosynthesis in Thermofilum pendens (strain DSM 2475 / Hrk 5)

Class: Porphyrin-containing compound metabolism

Sub-pathway: heme O from protoheme
Step 1 of 1: Protoheme IX farnesyltransferase, gene ctaB (Tpen_1040), UniProt A1RZ10, EC 2.5.1.141
  heme b + (2E,6E)-farnesyl diphosphate + H2O = Fe(II)-heme o + diphosphate [RHEA:28070]
  Location: Cell membrane; Multi-pass membrane protein
  Function: Converts heme B (protoheme IX) to heme O by substitution of the vinyl group on carbon 2 of heme B porphyrin ring with a hydroxyethyl farnesyl side group.
  Evidence for the pathway: by sequence model
